# Harmonin-SANS complex

Organism: Homo sapiens
Source: CORUM
Purification: molecular sieving; pull down; x-ray crystallography
Reference: PMID 20142502

Subunits (2):
- USH1C (USH1 protein network component harmonin): Harmonin; 1 copies
- USH1G (USH1 protein network component sans): pre-mRNA splicing regulator USH1G; 1 copies

Synonyms: USH1C-USH1G complex
Functions: sensory perception of sound; ear development
Disease: Hearing impairment mutations of harmonin and Sans in Usher syndrome (OMIM:276904) patients are found to disrupt the formation of the harmonin/Sans complex.
